Organism: Hypoxylon pulicicidum

Member: Terpene cyclase nodB, gene nodB, UniProt A0A2I6PJ07, EC 4.2.3.-
  Location: Membrane; Multi-pass membrane protein
  Function: Terpene cyclase; part of the gene cluster that mediates the biosynthesis of the indole diterpenes nodulisporic acids (NAs) (PubMed:29283570). Within the pathway, nodB catalyzes the cyclization of 13,14-epoxy-3-GGI to produce the emindole SB intermediate (PubMed:29283570). The geranylgeranyl diphosphate (GGPP) synthase ggs1, localized outside of the cluster, is proposed to catalyze the first step in nodulisporic acid biosynthesis via conversion of farnesyl pyrophosphate and isopentyl pyrophosphate into geranylgeranyl pyrophosphate (GGPP). Condensation of indole-3-glycerol phosphate with GGPP by the prenyl transferase nodC then forms 3-geranylgeranylindole (3-GGI). Epoxidation by the FAD-dependent monooxygenase nodM leads to a single-epoxidized-GGI that is substrate of the terpene cyclase nodB for cyclization to yield emindole SB. The terminal methyl carbon C-28 of emindole SB is then oxidized by the cytochrome P450 monooxygenase nodW to produce nodulisporic acid F (NAF), containing the pentacyclic core of nodulisporic acids. NAF is converted to nodulisporic acid E (NAE) via prenylation by nodD1. FAD-linked oxidoreductase nodO then converts NAE into nodulisporic acid D4 (NAD4) which is further converted to nodulisporic acid D by the cytochrome P450 monooxygenase nodJ. NodJ also converts nodulisporic acid D4 into nodulisporic acids D1, D3, D5 and D6. Moreover, nodX converts NAD1 into nodulisporic acid D2 (NAD2). Nodulisporic acids D, D1, D2 and D4 are substrate of the indole diterpene prenyltransferase nodD2 to produce nodulisporic acids C (NAC, NAC1, NAC2 and NAC4, respectively), which are in turn converted to nodulisporic acids B (NAB, NAB1, NAB2 and NAB4, respectively) by the cytochrome P450 monooxygenase nodR. The cytochrome P450 monooxygenase nodZ then catalyzes the oxidation to furnish a ketone at C-1' of NABs to produce nodulisporic acids A (NAA, NAA1, NAA2 and NAA4, respectively). Finally, the FAD-dependent monooxygenase nodY2 is able to hydroxylate NACs, NABs and NAAs at C-24, leading to the production of 12 additional derivatives (Probable).
  Evidence for the pathway: experimental (PMID:29283570)
Member: Prenyl transferase nodC, gene nodC, UniProt A0A2I6PJ13, EC 2.5.1.-
  Location: Membrane; Single-pass membrane protein
  Function: Cytochrome P450 monooxygenase; part of the gene cluster that mediates the biosynthesis of the indole diterpenes nodulisporic acids (NAs) (PubMed:29283570). Within the pathway, nodC is responsible of the condensation of indole-3-glycerol phosphate with geranylgeranyl diphosphate (GGPP) to produce 3-geranylgeranylindole (3-GGI) (PubMed:29283570). The geranylgeranyl diphosphate (GGPP) synthase ggs1, localized outside of the cluster, is proposed to catalyze the first step in nodulisporic acid biosynthesis via conversion of farnesyl pyrophosphate and isopentyl pyrophosphate into geranylgeranyl pyrophosphate (GGPP). Condensation of indole-3-glycerol phosphate with GGPP by the prenyl transferase nodC then forms 3-geranylgeranylindole (3-GGI). Epoxidation by the FAD-dependent monooxygenase nodM leads to a single-epoxidized-GGI that is substrate of the terpene cyclase nodB for cyclization to yield emindole SB. The terminal methyl carbon C-28 of emindole SB is then oxidized by the cytochrome P450 monooxygenase nodW to produce nodulisporic acid F (NAF), containing the pentacyclic core of nodulisporic acids. NAF is converted to nodulisporic acid E (NAE) via prenylation by nodD1. FAD-linked oxidoreductase nodO then converts NAE into nodulisporic acid D4 (NAD4) which is further converted to nodulisporic acid D by the cytochrome P450 monooxygenase nodJ. NodJ also converts nodulisporic acid D4 into nodulisporic acids D1, D3, D5 and D6. Moreover, nodX converts NAD1 into nodulisporic acid D2 (NAD2). Nodulisporic acids D, D1, D2 and D4 are substrate of the indole diterpene prenyltransferase nodD2 to produce nodulisporic acids C (NAC, NAC1, NAC2 and NAC4, respectively), which are in turn converted to nodulisporic acids B (NAB, NAB1, NAB2 and NAB4, respectively) by the cytochrome P450 monooxygenase nodR. The cytochrome P450 monooxygenase nodZ then catalyzes the oxidation to furnish a ketone at C-1' of NABs to produce nodulisporic acids A (NAA, NAA1, NAA2 and NAA4, respectively). Finally, the FAD-dependent monooxygenase nodY2 is able to hydroxylate NACs, NABs and NAAs at C-24, leading to the production of 12 additional derivatives (Probable).
  Evidence for the pathway: experimental (PMID:29283570)
Member: Indole diterpene prenyltransferase nodD1, gene nodD1, UniProt A0A2I6PIZ7, EC 2.5.1.-
  Function: Indole diterpene prenyltransferase; part of the gene cluster that mediates the biosynthesis of the indole diterpenes nodulisporic acids (NAs) (PubMed:29283570, PubMed:31391888). Within the pathway, nodD1 is the enzyme responsible for the bisprenylation at C-21 and C-22 of the indole moiety of nodulisporic acid F to form nodulisporic acid E (PubMed:31391888). The geranylgeranyl diphosphate (GGPP) synthase ggs1, localized outside of the cluster, is proposed to catalyze the first step in nodulisporic acid biosynthesis via conversion of farnesyl pyrophosphate and isopentyl pyrophosphate into geranylgeranyl pyrophosphate (GGPP). Condensation of indole-3-glycerol phosphate with GGPP by the prenyl transferase nodC then forms 3-geranylgeranylindole (3-GGI). Epoxidation by the FAD-dependent monooxygenase nodM leads to a single-epoxidized-GGI that is substrate of the terpene cyclase nodB for cyclization to yield emindole SB. The terminal methyl carbon C-28 of emindole SB is then oxidized by the cytochrome P450 monooxygenase nodW to produce nodulisporic acid F (NAF), containing the pentacyclic core of nodulisporic acids. NAF is converted to nodulisporic acid E (NAE) via prenylation by nodD1. FAD-linked oxidoreductase nodO then converts NAE into nodulisporic acid D4 (NAD4) which is further converted to nodulisporic acid D by the cytochrome P450 monooxygenase nodJ. NodJ also converts nodulisporic acid D4 into nodulisporic acids D1, D3, D5 and D6. Moreover, nodX converts NAD1 into nodulisporic acid D2 (NAD2). Nodulisporic acids D, D1, D2 and D4 are substrate of the indole diterpene prenyltransferase nodD2 to produce nodulisporic acids C (NAC, NAC1, NAC2 and NAC4, respectively), which are in turn converted to nodulisporic acids B (NAB, NAB1, NAB2 and NAB4, respectively) by the cytochrome P450 monooxygenase nodR. The cytochrome P450 monooxygenase nodZ then catalyzes the oxidation to furnish a ketone at C-1' of NABs to produce nodulisporic acids A (NAA, NAA1, NAA2 and NAA4, respectively). Finally, the FAD-dependent monooxygenase nodY2 is able to hydroxylate NACs, NABs and NAAs at C-24, leading to the production of 12 additional derivatives (Probable).
  Evidence for the pathway: experimental (PMID:31391888)
Member: Indole diterpene prenyltransferase nodD2, gene nodD2, UniProt A0A2I6PIZ6, EC 2.5.1.-
  Function: Indole diterpene prenyltransferase; part of the gene cluster that mediates the biosynthesis of the indole diterpenes nodulisporic acids (NAs) (PubMed:29283570, PubMed:36199176). Within the pathway, nodD2 installs the final prenyl group at C-24 to give the full carbon complement of the advanced nodulisporic acids (PubMed:36199176). The geranylgeranyl diphosphate (GGPP) synthase ggs1, localized outside of the cluster, is proposed to catalyze the first step in nodulisporic acid biosynthesis via conversion of farnesyl pyrophosphate and isopentyl pyrophosphate into geranylgeranyl pyrophosphate (GGPP). Condensation of indole-3-glycerol phosphate with GGPP by the prenyl transferase nodC then forms 3-geranylgeranylindole (3-GGI). Epoxidation by the FAD-dependent monooxygenase nodM leads to a single-epoxidized-GGI that is substrate of the terpene cyclase nodB for cyclization to yield emindole SB. The terminal methyl carbon C-28 of emindole SB is then oxidized by the cytochrome P450 monooxygenase nodW to produce nodulisporic acid F (NAF), containing the pentacyclic core of nodulisporic acids. NAF is converted to nodulisporic acid E (NAE) via prenylation by nodD1. FAD-linked oxidoreductase nodO then converts NAE into nodulisporic acid D4 (NAD4) which is further converted to nodulisporic acid D by the cytochrome P450 monooxygenase nodJ. NodJ also converts nodulisporic acid D4 into nodulisporic acids D1, D3, D5 and D6. Moreover, nodX converts NAD1 into nodulisporic acid D2 (NAD2). Nodulisporic acids D, D1, D2 and D4 are substrate of the indole diterpene prenyltransferase nodD2 to produce nodulisporic acids C (NAC, NAC1, NAC2 and NAC4, respectively), which are in turn converted to nodulisporic acids B (NAB, NAB1, NAB2 and NAB4, respectively) by the cytochrome P450 monooxygenase nodR. The cytochrome P450 monooxygenase nodZ then catalyzes the oxidation to furnish a ketone at C-1' of NABs to produce nodulisporic acids A (NAA, NAA1, NAA2 and NAA4, respectively). Finally, the FAD-dependent monooxygenase nodY2 is able to hydroxylate NACs, NABs and NAAs at C-24, leading to the production of 12 additional derivatives (Probable).
  Evidence for the pathway: experimental (PMID:36199176)
Member: Cytochrome P450 monooxygenase nodJ, gene nodJ, UniProt A0A2I6PJ00, EC 1.-.-.-
  Cofactors: heme
  Location: Membrane; Single-pass membrane protein
  Function: Cytochrome P450 monooxygenase; part of the gene cluster that mediates the biosynthesis of the indole diterpenes nodulisporic acids (NAs) (PubMed:29283570, PubMed:36199176). Within the pathway, nodJ performs various steps including conversion of nodulisporic acid D4 (NAD4) into nodulisporic acids D, D1, D3, D5 and D6. NodJ is therefore unique in its ability to perform multiple oxidations that are independent of one another, and the ability of downstream enzymes to accept these as substrates leads to a degree of branching unprecedented in IDT biosynthesis (PubMed:36199176). The geranylgeranyl diphosphate (GGPP) synthase ggs1, localized outside of the cluster, is proposed to catalyze the first step in nodulisporic acid biosynthesis via conversion of farnesyl pyrophosphate and isopentyl pyrophosphate into geranylgeranyl pyrophosphate (GGPP). Condensation of indole-3-glycerol phosphate with GGPP by the prenyl transferase nodC then forms 3-geranylgeranylindole (3-GGI). Epoxidation by the FAD-dependent monooxygenase nodM leads to a single-epoxidized-GGI that is substrate of the terpene cyclase nodB for cyclization to yield emindole SB. The terminal methyl carbon C-28 of emindole SB is then oxidized by the cytochrome P450 monooxygenase nodW to produce nodulisporic acid F (NAF), containing the pentacyclic core of nodulisporic acids. NAF is converted to nodulisporic acid E (NAE) via prenylation by nodD1. FAD-linked oxidoreductase nodO then converts NAE into nodulisporic acid D4 (NAD4) which is further converted to nodulisporic acid D by the cytochrome P450 monooxygenase nodJ. NodJ also converts nodulisporic acid D4 into nodulisporic acids D1, D3, D5 and D6. Moreover, nodX converts NAD1 into nodulisporic acid D2 (NAD2). Nodulisporic acids D, D1, D2 and D4 are substrate of the indole diterpene prenyltransferase nodD2 to produce nodulisporic acids C (NAC, NAC1, NAC2 and NAC4, respectively), which are in turn converted to nodulisporic acids B (NAB, NAB1, NAB2 and NAB4, respectively) by the cytochrome P450 monooxygenase nodR. The cytochrome P450 monooxygenase nodZ then catalyzes the oxidation to furnish a ketone at C-1' of NABs to produce nodulisporic acids A (NAA, NAA1, NAA2 and NAA4, respectively). Finally, the FAD-dependent monooxygenase nodY2 is able to hydroxylate NACs, NABs and NAAs at C-24, leading to the production of 12 additional derivatives (Probable).
  Evidence for the pathway: experimental (PMID:36199176)
Member: FAD-dependent monooxygenase nodM, gene nodM, UniProt A0A2I6PIZ2, EC 1.-.-.-
  Cofactors: FAD
  Location: Membrane; Multi-pass membrane protein
  Function: FAD-dependent monooxygenase; part of the gene cluster that mediates the biosynthesis of the indole diterpenes nodulisporic acids (NAs) (PubMed:29283570). Within the pathway, nodM is capable of catalyzing only a single epoxidation step to prime formation of the distinctive ring structure of nodulisporic acids by converting 3-geranylgeranylindole (3-GGI) into 13,14-epoxy-3-GGI (PubMed:29283570). The geranylgeranyl diphosphate (GGPP) synthase ggs1, localized outside of the cluster, is proposed to catalyze the first step in nodulisporic acid biosynthesis via conversion of farnesyl pyrophosphate and isopentyl pyrophosphate into geranylgeranyl pyrophosphate (GGPP). Condensation of indole-3-glycerol phosphate with GGPP by the prenyl transferase nodC then forms 3-geranylgeranylindole (3-GGI). Epoxidation by the FAD-dependent monooxygenase nodM leads to a single-epoxidized-GGI that is substrate of the terpene cyclase nodB for cyclization to yield emindole SB. The terminal methyl carbon C-28 of emindole SB is then oxidized by the cytochrome P450 monooxygenase nodW to produce nodulisporic acid F (NAF), containing the pentacyclic core of nodulisporic acids. NAF is converted to nodulisporic acid E (NAE) via prenylation by nodD1. FAD-linked oxidoreductase nodO then converts NAE into nodulisporic acid D4 (NAD4) which is further converted to nodulisporic acid D by the cytochrome P450 monooxygenase nodJ. NodJ also converts nodulisporic acid D4 into nodulisporic acids D1, D3, D5 and D6. Moreover, nodX converts NAD1 into nodulisporic acid D2 (NAD2). Nodulisporic acids D, D1, D2 and D4 are substrate of the indole diterpene prenyltransferase nodD2 to produce nodulisporic acids C (NAC, NAC1, NAC2 and NAC4, respectively), which are in turn converted to nodulisporic acids B (NAB, NAB1, NAB2 and NAB4, respectively) by the cytochrome P450 monooxygenase nodR. The cytochrome P450 monooxygenase nodZ then catalyzes the oxidation to furnish a ketone at C-1' of NABs to produce nodulisporic acids A (NAA, NAA1, NAA2 and NAA4, respectively). Finally, the FAD-dependent monooxygenase nodY2 is able to hydroxylate NACs, NABs and NAAs at C-24, leading to the production of 12 additional derivatives (Probable).
  Evidence for the pathway: experimental (PMID:29283570)
Member: FAD-linked oxidoreductase nodO, gene nodO, UniProt A0A2I6PJ02, EC 1.1.1.-
  Cofactors: FAD
  Function: FAD-linked oxidoreductase; part of the gene cluster that mediates the biosynthesis of the indole diterpenes nodulisporic acids (NAs) (PubMed:29283570, PubMed:36199176). Within the pathway, nodO acts as a cyclo-oxidase to convert nodulisporic acid E (NAE) into cyclic nodulisporic acid D4 (NAD4) (PubMed:36199176). The geranylgeranyl diphosphate (GGPP) synthase ggs1, localized outside of the cluster, is proposed to catalyze the first step in nodulisporic acid biosynthesis via conversion of farnesyl pyrophosphate and isopentyl pyrophosphate into geranylgeranyl pyrophosphate (GGPP). Condensation of indole-3-glycerol phosphate with GGPP by the prenyl transferase nodC then forms 3-geranylgeranylindole (3-GGI). Epoxidation by the FAD-dependent monooxygenase nodM leads to a single-epoxidized-GGI that is substrate of the terpene cyclase nodB for cyclization to yield emindole SB. The terminal methyl carbon C-28 of emindole SB is then oxidized by the cytochrome P450 monooxygenase nodW to produce nodulisporic acid F (NAF), containing the pentacyclic core of nodulisporic acids. NAF is converted to nodulisporic acid E (NAE) via prenylation by nodD1. FAD-linked oxidoreductase nodO then converts NAE into nodulisporic acid D4 (NAD4) which is further converted to nodulisporic acid D by the cytochrome P450 monooxygenase nodJ. NodJ also converts nodulisporic acid D4 into nodulisporic acids D1, D3, D5 and D6. Moreover, nodX converts NAD1 into nodulisporic acid D2 (NAD2). Nodulisporic acids D, D1, D2 and D4 are substrate of the indole diterpene prenyltransferase nodD2 to produce nodulisporic acids C (NAC, NAC1, NAC2 and NAC4, respectively), which are in turn converted to nodulisporic acids B (NAB, NAB1, NAB2 and NAB4, respectively) by the cytochrome P450 monooxygenase nodR. The cytochrome P450 monooxygenase nodZ then catalyzes the oxidation to furnish a ketone at C-1' of NABs to produce nodulisporic acids A (NAA, NAA1, NAA2 and NAA4, respectively). Finally, the FAD-dependent monooxygenase nodY2 is able to hydroxylate NACs, NABs and NAAs at C-24, leading to the production of 12 additional derivatives (Probable).
  Evidence for the pathway: curator inference (PMID:36199176)
Member: Cytochrome P450 monooxygenase nodR, gene nodR, UniProt A0A2I6PJ12, EC 1.-.-.-
  Cofactors: heme
  Location: Membrane; Single-pass membrane protein
  Function: Cytochrome P450 monooxygenase; part of the gene cluster that mediates the biosynthesis of the indole diterpenes nodulisporic acids (NAs) (PubMed:29283570, PubMed:36199176). Within the pathway, nodR catalyzes the unique oxidative annulation functionality required to construct the highly strained D ring (PubMed:36199176). The geranylgeranyl diphosphate (GGPP) synthase ggs1, localized outside of the cluster, is proposed to catalyze the first step in nodulisporic acid biosynthesis via conversion of farnesyl pyrophosphate and isopentyl pyrophosphate into geranylgeranyl pyrophosphate (GGPP). Condensation of indole-3-glycerol phosphate with GGPP by the prenyl transferase nodC then forms 3-geranylgeranylindole (3-GGI). Epoxidation by the FAD-dependent monooxygenase nodM leads to a single-epoxidized-GGI that is substrate of the terpene cyclase nodB for cyclization to yield emindole SB. The terminal methyl carbon C-28 of emindole SB is then oxidized by the cytochrome P450 monooxygenase nodW to produce nodulisporic acid F (NAF), containing the pentacyclic core of nodulisporic acids. NAF is converted to nodulisporic acid E (NAE) via prenylation by nodD1. FAD-linked oxidoreductase nodO then converts NAE into nodulisporic acid D4 (NAD4) which is further converted to nodulisporic acid D by the cytochrome P450 monooxygenase nodJ. NodJ also converts nodulisporic acid D4 into nodulisporic acids D1, D3, D5 and D6. Moreover, nodX converts NAD1 into nodulisporic acid D2 (NAD2). Nodulisporic acids D, D1, D2 and D4 are substrate of the indole diterpene prenyltransferase nodD2 to produce nodulisporic acids C (NAC, NAC1, NAC2 and NAC4, respectively), which are in turn converted to nodulisporic acids B (NAB, NAB1, NAB2 and NAB4, respectively) by the cytochrome P450 monooxygenase nodR. The cytochrome P450 monooxygenase nodZ then catalyzes the oxidation to furnish a ketone at C-1' of NABs to produce nodulisporic acids A (NAA, NAA1, NAA2 and NAA4, respectively). Finally, the FAD-dependent monooxygenase nodY2 is able to hydroxylate NACs, NABs and NAAs at C-24, leading to the production of 12 additional derivatives (Probable).
  Evidence for the pathway: experimental (PMID:36199176)
Member: Cytochrome P450 monooxygenase nodW, gene nodW, UniProt A0A2I6PJ08, EC 1.-.-.-
  Cofactors: heme
  Location: Membrane; Multi-pass membrane protein
  Function: Cytochrome P450 monooxygenase; part of the gene cluster that mediates the biosynthesis of the indole diterpenes nodulisporic acids (NAs) (PubMed:29283570). Within the pathway, nodW catalyzes the conversion of emindole SB into nodulisporic acid F via oxidation of the terminal methyl carbon C-28 (PubMed:29283570). The geranylgeranyl diphosphate (GGPP) synthase ggs1, localized outside of the cluster, is proposed to catalyze the first step in nodulisporic acid biosynthesis via conversion of farnesyl pyrophosphate and isopentyl pyrophosphate into geranylgeranyl pyrophosphate (GGPP). Condensation of indole-3-glycerol phosphate with GGPP by the prenyl transferase nodC then forms 3-geranylgeranylindole (3-GGI). Epoxidation by the FAD-dependent monooxygenase nodM leads to a single-epoxidized-GGI that is substrate of the terpene cyclase nodB for cyclization to yield emindole SB. The terminal methyl carbon C-28 of emindole SB is then oxidized by the cytochrome P450 monooxygenase nodW to produce nodulisporic acid F (NAF), containing the pentacyclic core of nodulisporic acids. NAF is converted to nodulisporic acid E (NAE) via prenylation by nodD1. FAD-linked oxidoreductase nodO then converts NAE into nodulisporic acid D4 (NAD4) which is further converted to nodulisporic acid D by the cytochrome P450 monooxygenase nodJ. NodJ also converts nodulisporic acid D4 into nodulisporic acids D1, D3, D5 and D6. Moreover, nodX converts NAD1 into nodulisporic acid D2 (NAD2). Nodulisporic acids D, D1, D2 and D4 are substrate of the indole diterpene prenyltransferase nodD2 to produce nodulisporic acids C (NAC, NAC1, NAC2 and NAC4, respectively), which are in turn converted to nodulisporic acids B (NAB, NAB1, NAB2 and NAB4, respectively) by the cytochrome P450 monooxygenase nodR. The cytochrome P450 monooxygenase nodZ then catalyzes the oxidation to furnish a ketone at C-1' of NABs to produce nodulisporic acids A (NAA, NAA1, NAA2 and NAA4, respectively). Finally, the FAD-dependent monooxygenase nodY2 is able to hydroxylate NACs, NABs and NAAs at C-24, leading to the production of 12 additional derivatives (Probable).
  Evidence for the pathway: experimental (PMID:29283570)
Member: Acetyl-coenzyme A transferase nodX, gene nodX, UniProt A0A2I6PIZ1, EC 2.-.-.-
  Function: Acetyl-coenzyme A transferase; part of the gene cluster that mediates the biosynthesis of the indole diterpenes nodulisporic acids (NAs) (PubMed:29283570, PubMed:36199176). Within the pathway, nodX is responsible for the conversion of nodulisporic acid D1 (NAD1) into nodulisporic acid D2 (NAD2) and thus, like nodJ, contributes to a degree of branching unprecedented in IDT biosynthesis (PubMed:36199176). The geranylgeranyl diphosphate (GGPP) synthase ggs1, localized outside of the cluster, is proposed to catalyze the first step in nodulisporic acid biosynthesis via conversion of farnesyl pyrophosphate and isopentyl pyrophosphate into geranylgeranyl pyrophosphate (GGPP). Condensation of indole-3-glycerol phosphate with GGPP by the prenyl transferase nodC then forms 3-geranylgeranylindole (3-GGI). Epoxidation by the FAD-dependent monooxygenase nodM leads to a single-epoxidized-GGI that is substrate of the terpene cyclase nodB for cyclization to yield emindole SB. The terminal methyl carbon C-28 of emindole SB is then oxidized by the cytochrome P450 monooxygenase nodW to produce nodulisporic acid F (NAF), containing the pentacyclic core of nodulisporic acids. NAF is converted to nodulisporic acid E (NAE) via prenylation by nodD1. FAD-linked oxidoreductase nodO then converts NAE into nodulisporic acid D4 (NAD4) which is further converted to nodulisporic acid D by the cytochrome P450 monooxygenase nodJ. NodJ also converts nodulisporic acid D4 into nodulisporic acids D1, D3, D5 and D6. Moreover, nodX converts NAD1 into nodulisporic acid D2 (NAD2). Nodulisporic acids D, D1, D2 and D4 are substrate of the indole diterpene prenyltransferase nodD2 to produce nodulisporic acids C (NAC, NAC1, NAC2 and NAC4, respectively), which are in turn converted to nodulisporic acids B (NAB, NAB1, NAB2 and NAB4, respectively) by the cytochrome P450 monooxygenase nodR. The cytochrome P450 monooxygenase nodZ then catalyzes the oxidation to furnish a ketone at C-1' of NABs to produce nodulisporic acids A (NAA, NAA1, NAA2 and NAA4, respectively). Finally, the FAD-dependent monooxygenase nodY2 is able to hydroxylate NACs, NABs and NAAs at C-24, leading to the production of 12 additional derivatives (Probable).
  Evidence for the pathway: experimental (PMID:36199176)
Member: FAD-dependent monooxygenase nodY2, gene nodY2, UniProt A0A2I6PIZ8, EC 1.-.-.-
  Cofactors: FAD
  Function: FAD-dependent monooxygenase; part of the gene cluster that mediates the biosynthesis of the indole diterpenes nodulisporic acids (NAs) (PubMed:29283570, PubMed:36199176). Within the pathway, nodY2 hydroxylates nodulisporic acids C, B and A at C-24. Prior prenylation by nodD2 is required for hydroxylation at C-24 (PubMed:36199176). The geranylgeranyl diphosphate (GGPP) synthase ggs1, localized outside of the cluster, is proposed to catalyze the first step in nodulisporic acid biosynthesis via conversion of farnesyl pyrophosphate and isopentyl pyrophosphate into geranylgeranyl pyrophosphate (GGPP). Condensation of indole-3-glycerol phosphate with GGPP by the prenyl transferase nodC then forms 3-geranylgeranylindole (3-GGI). Epoxidation by the FAD-dependent monooxygenase nodM leads to a single-epoxidized-GGI that is substrate of the terpene cyclase nodB for cyclization to yield emindole SB. The terminal methyl carbon C-28 of emindole SB is then oxidized by the cytochrome P450 monooxygenase nodW to produce nodulisporic acid F (NAF), containing the pentacyclic core of nodulisporic acids. NAF is converted to nodulisporic acid E (NAE) via prenylation by nodD1. FAD-linked oxidoreductase nodO then converts NAE into nodulisporic acid D4 (NAD4) which is further converted to nodulisporic acid D by the cytochrome P450 monooxygenase nodJ. NodJ also converts nodulisporic acid D4 into nodulisporic acids D1, D3, D5 and D6. Moreover, nodX converts NAD1 into nodulisporic acid D2 (NAD2). Nodulisporic acids D, D1, D2 and D4 are substrate of the indole diterpene prenyltransferase nodD2 to produce nodulisporic acids C (NAC, NAC1, NAC2 and NAC4, respectively), which are in turn converted to nodulisporic acids B (NAB, NAB1, NAB2 and NAB4, respectively) by the cytochrome P450 monooxygenase nodR. The cytochrome P450 monooxygenase nodZ then catalyzes the oxidation to furnish a ketone at C-1' of NABs to produce nodulisporic acids A (NAA, NAA1, NAA2 and NAA4, respectively). Finally, the FAD-dependent monooxygenase nodY2 is able to hydroxylate NACs, NABs and NAAs at C-24, leading to the production of 12 additional derivatives (Probable).
  Evidence for the pathway: experimental (PMID:36199176)
Member: Cytochrome P450 monooxygenase nodZ, gene nodZ, UniProt A0A2I6PIZ9, EC 1.-.-.-
  Cofactors: heme
  Location: Membrane; Multi-pass membrane protein
  Function: Cytochrome P450 monooxygenase; part of the gene cluster that mediates the biosynthesis of the indole diterpenes nodulisporic acids (NAs) (PubMed:29283570, PubMed:36199176). Within the pathway, nodZ catalyzes the oxidation to furnish a ketone at C-1' to produce nodulisporic acids A, A1, A2 and A4 from nodulisporic acids B, B1, B2 and B4, respectively (PubMed:36199176). The geranylgeranyl diphosphate (GGPP) synthase ggs1, localized outside of the cluster, is proposed to catalyze the first step in nodulisporic acid biosynthesis via conversion of farnesyl pyrophosphate and isopentyl pyrophosphate into geranylgeranyl pyrophosphate (GGPP). Condensation of indole-3-glycerol phosphate with GGPP by the prenyl transferase nodC then forms 3-geranylgeranylindole (3-GGI). Epoxidation by the FAD-dependent monooxygenase nodM leads to a single-epoxidized-GGI that is substrate of the terpene cyclase nodB for cyclization to yield emindole SB. The terminal methyl carbon C-28 of emindole SB is then oxidized by the cytochrome P450 monooxygenase nodW to produce nodulisporic acid F (NAF), containing the pentacyclic core of nodulisporic acids. NAF is converted to nodulisporic acid E (NAE) via prenylation by nodD1. FAD-linked oxidoreductase nodO then converts NAE into nodulisporic acid D4 (NAD4) which is further converted to nodulisporic acid D by the cytochrome P450 monooxygenase nodJ. NodJ also converts nodulisporic acid D4 into nodulisporic acids D1, D3, D5 and D6. Moreover, nodX converts NAD1 into nodulisporic acid D2 (NAD2). Nodulisporic acids D, D1, D2 and D4 are substrate of the indole diterpene prenyltransferase nodD2 to produce nodulisporic acids C (NAC, NAC1, NAC2 and NAC4, respectively), which are in turn converted to nodulisporic acids B (NAB, NAB1, NAB2 and NAB4, respectively) by the cytochrome P450 monooxygenase nodR. The cytochrome P450 monooxygenase nodZ then catalyzes the oxidation to furnish a ketone at C-1' of NABs to produce nodulisporic acids A (NAA, NAA1, NAA2 and NAA4, respectively). Finally, the FAD-dependent monooxygenase nodY2 is able to hydroxylate NACs, NABs and NAAs at C-24, leading to the production of 12 additional derivatives (Probable).
  Evidence for the pathway: experimental (PMID:36199176)

Pathway: Mycotoxin biosynthesis in Hypoxylon pulicicidum.
